MNXR138610: Melibiose galactohydrolase (glc-B)

Reaction: melibiose + H2O (WATER) = beta-D-glucose (MNXM1364060) + D-Galactose (MNXM1364488)
Mass and charge balanced.
Compounds:
- melibiose (named as in the source reaction)
- H2O (WATER; mnx:WATER), H2O, charge 0, SMILES [H]O[H]
- beta-D-glucose (MNXM1364060; chebi:15903), C6H12O6, charge 0, SMILES OC[C@H]1O[C@@H](O)[C@H](O)[C@@H](O)[C@@H]1O
- D-Galactose (MNXM1364488; biggM:gal), C6H12O6, charge 0, SMILES OC[C@H]1O[C@H](O)[C@H](O)[C@@H](O)[C@H]1O
EC numbers: 3.2.1.22 (alpha-galactosidase)

The same reaction in each source database:
- BiGG MGHB (Melibiose galactohydrolase (glc-B)): D-Galactose + D-Glucose = H2O H2O + Melibiose C12H22O11
